Text mining of the figure suggests these Homo sapiens genes: SOAT1, CASD1, SLC10A6, LCAT, SULT2A1, SST, TH, AR

Caption: Main androgen sytntheis pathways. This figure represents the physiological molecular species secreted in/by adrenal glands (intermediate and cortical layers), testicles, ovaries and the brain, as well by a number of other organs or tissues with a critical participation in these processes (e.g., skin, liver, adipose tissue). Since the synthesis of androgens (especially in the adrenal glands) is closely related to the two parallel corticosteroid synthesis pathways (they share location and a few enzyme activities), the start of these paths has been indicated in green squares. This includes the estrogens, which metabolism is much more closely intertwined with that of the main androgens. The 16-[estriol] and 11-hydroxylative pathways, as well as the catechol-estrogen specific pathway, have been included only as annotations in green labels. Black arrows show the enzyme-driven changes between molecular species; two-headed arrows show reactions that are potentially bidirectional. The main androgen molecule borders are red, violet in those sharing androgen and estrogen capabilities and blue in the fully estrogenic molecules; the progestogen borders are marked in yellow, and the androgenic pheromone species are in grey. The remaining molecules (black borders) may show a limited (if any) androgen receptor binding ability. The enzymes intervening in the reactions depicted are listed below the figure. They are presented in borderless pale blue rectangles in contact with the corresponding black arrows; the letters are in brown for mitochondrial and black for microsomal (and other location) enzymes.
Paper: The Roles of Androgens in Humans: Biology, Metabolic Regulation and Health. Marià Alemany. Int J Mol Sci. 2022 Oct;23(19):11952. PMC9569951, F1a
Pathway figure: Roles of Androgens in Humans: Biology, Metabolic Regulation and Health
